Niacinamide
Canis lupus familiaris, Comparative Toxicogenomics Database, MeSH D009536

Niacinamide results in decreased expression of protein:
- RUNX2, SIRT1 (PMID 22539994)

Niacinamide results in increased expression of protein:
- PPARG (PMID 22539994)

Niacinamide results in increased acetylation of protein:
- RUNX2 (PMID 22539994)

Interactions in context:
- Resveratrol inhibits the reaction [Niacinamide results in increased expression of PPARG protein] (PMID 22539994)
- Niacinamide inhibits the reaction [SIRT1 protein binds to RUNX2 protein] (PMID 22539994)
- Resveratrol inhibits the reaction [Niacinamide inhibits the reaction [SIRT1 protein binds to RUNX2 protein]] (PMID 22539994)
- Resveratrol inhibits the reaction [Niacinamide results in decreased expression of RUNX2 protein] (PMID 22539994)
- Resveratrol inhibits the reaction [Niacinamide results in increased acetylation of RUNX2 protein] (PMID 22539994)
- Resveratrol inhibits the reaction [Niacinamide results in decreased expression of SIRT1 protein] (PMID 22539994)
